Npm1 (MGI:MGI:106184)
Organism: Mus musculus
Type: Gene Ontology causal activity model

Annotated activities:
- Npm1 has RNA binding [direct assay: PMID 16376875]
- Npm1 has identical protein binding; input Npm1 [physical interaction: PMID 24616519]
- Npm1 acts causally upstream of or within ribosomal large subunit export from nucleus [mutant phenotype: PMID 18809582]
- Npm1 acts causally upstream of or within nucleocytoplasmic transport [direct assay: PMID 15485902]
- Npm1 acts causally upstream of or within regulation of protein stability [mutant phenotype: PMID 18625840]
- Npm1 acts causally upstream of or within regulation of centrosome duplication [mutant phenotype: PMID 16007073]
- Npm1 acts causally upstream of or within ribosomal large subunit biogenesis [mutant phenotype: PMID 18809582]
- Npm1 acts causally upstream of or within positive regulation of centrosome duplication [genetic interaction: PMID 17015463]
- Npm1 acts causally upstream of or within regulation of DNA damage response, signal transduction by p53 class mediator [genetic interaction: PMID 16199867]
- Npm1 acts causally upstream of or within cell volume homeostasis [direct assay: PMID 18809582]
- Npm1 acts causally upstream of or within negative regulation of gene expression [genetic interaction: PMID 18625840]
- Npm1 acts causally upstream of or within positive regulation of cell population proliferation [direct assay: PMID 18809582]
- Npm1 acts causally upstream of or within regulation of cell cycle (occurs in fibroblast) [mutant phenotype: PMID 15485902]
- Npm1 acts causally upstream of or within positive regulation of protein ubiquitination [mutant phenotype: PMID 18625840]
- Npm1 acts causally upstream of or within positive regulation of protein kinase activity [direct assay: PMID 17015463]
- Npm1 acts causally upstream of or within regulation of cell growth [direct assay: PMID 18809582]
- Npm1 acts causally upstream of or within positive regulation of protein localization to nucleolus [mutant phenotype: PMID 18625840]
- Npm1 acts causally upstream of or within ribosomal small subunit export from nucleus [direct assay: PMID 18809582]
- Npm1 acts causally upstream of or within protein stabilization [mutant phenotype: PMID 18625840]
- Npm1 acts causally upstream of or within negative regulation of apoptotic process [mutant phenotype: PMID 18625840]
- Npm1 acts causally upstream of or within ribosomal small subunit biogenesis [mutant phenotype: PMID 18809582]
- Npm1 acts causally upstream of or within post-transcriptional regulation of gene expression [mutant phenotype: PMID 18625840]
- Npm1 acts causally upstream of or within protein destabilization [mutant phenotype: MGI:MGI:62033]
- Npm1 acts causally upstream of or within positive regulation of biosynthetic process [direct assay: PMID 18809582]
- Npm1 acts causally upstream of or within negative regulation of mRNA splicing, via spliceosome [direct assay: PMID 16376875]
- Npm1 acts causally upstream of or within intracellular protein localization (primary input Cdkn2a) [mutant phenotype: PMID 16199867]
- Npm1 has protein binding; input Swap70 [physical interaction: PMID 9642267]
- Npm1 has protein binding; input Ybx1 [physical interaction: PMID 15596447]
- Npm1 has protein binding; input Cdkn2a [physical interaction: PMID 15485902, PMID 24616519]
- Npm1 has protein binding; input Arf6 [physical interaction: PMID 24616519]
- Npm1 has protein binding; input Rps27 [physical interaction: PMID 15596447]
- Npm1 has protein binding; input Rrp1b [physical interaction: PMID 19710015]
- Npm1 has protein binding; input Rpl5 [physical interaction: PMID 16648475]
- Npm1 has protein binding; input Rps15 [physical interaction: PMID 15596447]
- Npm1 has protein binding; input Rock2 [physical interaction: PMID 17015463]
- Npm1 has protein binding; input Npm3 [physical interaction: PMID 15596447]
- Npm1 has protein binding; input Fbxw7 [physical interaction: PMID 18625840]
- Npm1 has protein binding; input Vim [physical interaction: PMID 17015463]
- Npm1 has protein binding; input Gpank1 [physical interaction: PMID 15596447]
- Npm1 has rRNA binding [direct assay: PMID 15596447]
- Npm1 has ribosomal large subunit binding [sequence orthology: PMID 18809582]
- Npm1 has ribosomal small subunit binding [sequence orthology: PMID 18809582]
Other statements:
- Npm1 (located in centrosome (part of fibroblast; part of skin)) [direct assay: PMID 16297385]
- Npm1 (located in cytoplasm) [direct assay: PMID 16648475]
- Npm1 (located in cytosol) [direct assay: PMID 18809582]
- Npm1 (located in granular component (part of fibroblast)) [direct assay: PMID 15485902]
- Npm1 (located in nuclear speck (part of fibroblast; part of skin)) [direct assay: PMID 16376875]
- Npm1 (located in nucleolus (part of 2-cell stage embryo)) [direct assay: PMID 2100262]
- Npm1 (located in nucleolus (part of 4-8 cell stage embryo)) [direct assay: PMID 18023416]
- Npm1 (located in nucleolus (part of 4-8 cell stage embryo)) [direct assay: PMID 2100262]
- Npm1 (located in nucleolus (part of columnar/cuboidal epithelial cell; part of crypt of lieberkuhn)) [direct assay: PMID 16027046]
- Npm1 (located in nucleolus (part of compacted morula)) [direct assay: PMID 2100262]
- Npm1 (located in nucleolus (part of fibroblast)) [direct assay: PMID 15615785]
- Npm1 (located in nucleolus (part of oocyte)) [direct assay: PMID 16855206]
- Npm1 (located in nucleolus (part of skin; part of fibroblast)) [direct assay: PMID 16297385]
- Npm1 (located in nucleolus) [sequence orthology: PMID 11420665]
- Npm1 (located in nucleoplasm (part of fibroblast; part of skin)) [direct assay: PMID 16297385]
- Npm1 (located in nucleoplasm) [direct assay: PMID 12374805]
- Npm1 (located in nucleus) [direct assay: PMID 16648475]
- Npm1 (part of large ribosomal subunit) [direct assay: PMID 18809582]
- Npm1 (part of ribonucleoprotein complex) [sequence orthology: PMID 18809582]
- Npm1 (part of small ribosomal subunit) [direct assay: PMID 18809582]